Possible Homo sapiens genes, matched automatically to the figure's text: CTNNB1, MED1, VDR, TCF4, CDC20, CD44, MYCBP, SOX7, SOX21, MSX1, AXIN2, GPX2, SFRP1, SPRR1A, WIF1

Caption: RNA was extracted from skin wounds and in epiVDRKO and littermate control mice 3 days post wounding. The RNA was evaluated by Illumina microarray (Mouse Ref 8 v 2.0), and fold changes were calculated. Pathway analysis by Ingenuity IPA software demonstrated that the β-catenin signaling pathway is decreased in epiVDRKO wounds as indicated by the genes in green. The TCF/β-catenin transcriptional complex is shown by the white double circle in the center. The β-catenin target genes are aligned under the complex. They are categorized by their function such as cell cycle or stem cell fate. The arrows denote the regulation through β-catenin signaling found in the IPA database. The crosses symbolize DNA. The potential location of VDR to regulate β-catenin signaling is added. Green represents down regulation, red represents up regulation, and the intensity of the hue indicates the degree of change.
Paper: Vitamin D and Calcium Regulation of Epidermal Wound Healing. Yuko Oda, et al. J Steroid Biochem Mol Biol. ;164:379-385. PMC4753150, F4
Pathway figure: Vitamin D and Calcium Regulation of Epidermal Wound Healing
